Pathway figure: Androgen axis: physiologic pathways and possible tumor bypass pathway for the production of testosterone
Paper: Abiraterone Acetate: Targeting Persistent Androgen Dependence in Castration-Resistant Prostate Cancer. Lauren C. Harshman, et al. Adv Ther. 2013;30(8):727-747. PMC3778906, F1
Possible Homo sapiens genes, matched automatically to the figure's text: C7, POMC

Caption: Androgen axis: physiologic pathways and possible tumor bypass pathway for the production of testosterone. ACTH adrenocorticotropic hormone, DHEA dihydroepiandrostendione, DHT dihydrotestosterone, Testo testosterone
